OptFlux repository model iOD907: Alanine, aspartate and glutamate metabolism and Arginine and proline metabolism
Organism: Kluyveromyces lactis NRRL Y-1140
4 reactions and 3 genes.

1. R00708 C4 ((S)-1-Pyrroline-5-carboxylate+NADP++2H2O=>L-Glutamate+NADPH+H+), EC 1.5.1.12
   2 C00001 H2O + C03912 (S)-1-Pyrroline-5-carboxylate + C00006 NADP+ → C00025 L-Glutamate + C00005 NADPH + C00080 H+  (mitochondrial)
   Genes: PUT2_KLULA_KLLA0C10549g
   KEGG R00708

2. R00707 C4 ((S)-1-Pyrroline-5-carboxylate+NAD++2H2O=>L-Glutamate+NADH+H+), EC 1.5.1.12
   2 C00001 H2O + C00003 NAD+ + C03912 (S)-1-Pyrroline-5-carboxylate → C00025 L-Glutamate + C00004 NADH + C00080 H+  (mitochondrial)
   Genes: PUT2_KLULA_KLLA0C10549g
   KEGG R00707

3. R01954 C3 (ATP+L-Citrulline+L-Aspartate=>AMP+Diphosphate+N-(L-Arginino)succinate), EC 6.3.4.5
   C00327 L-Citrulline + C00002 ATP + C00049 L-Aspartate → C03406 N-(L-Arginino)succinate + C00013 Diphosphate + C00020 AMP  (cytoplasmic)
   Genes: ARG1_KLULA_KLLA0C04037g
   KEGG R01954

4. R01086 C3 (N-(L-Arginino)succinate=>Fumarate+L-Arginine), EC 4.3.2.1
   C03406 N-(L-Arginino)succinate → C00062 L-Arginine + C00122 Fumarate  (cytoplasmic)
   Genes: ARG4_KLULA_KLLA0A08404g
   KEGG R01086